MNXR201866: reaction in the MetaNetX namespace

Reaction: thiosulfate (MNXM1094289) [side 1] + sulfate (MNXM58) [side 2] = thiosulfate (MNXM1094289) [side 2] + sulfate (MNXM58) [side 1]
Mass and charge balanced. Transport between compartments.
Compounds:
- thiosulfate (MNXM1094289; chebi:33542), HO3S2, charge -1, SMILES [H]SS(=O)(=O)[O-]
- sulfate (MNXM58; chebi:16189), O4S, charge -2, SMILES O=S(=O)([O-])[O-]

The same reaction in each source database:
- Rhea 73215: thiosulfate(in) + sulfate(out) = thiosulfate(out) + sulfate(in)
